MNXR151720: 2-Octaprenyl-3-methyl-6-methoxy-1,4-benzoquinol hydroxylase

Reaction: 2 5-methoxy-2-methyl-3-(all-trans-octaprenyl)benzene-1,4-diol + O2 = 2 2-Octaprenyl-3-methyl-5-hydroxy-6-methoxy-1,4-benzoquinol
Not balanced or not checked.

The same reaction in each source database:
- ModelSEED rxn09040 (2-Octaprenyl-3-methyl-6-methoxy-1,4-benzoquinol hydroxylase; OMMBLHX): 0.5 O2 + 2-Octaprenyl3-methyl-6-methoxy- 1,4-benzoquinol = 2-Octaprenyl-3-methyl-5-hydroxy-6-methoxy-1,4-benzoquinol
